Organism: Homo sapiens

Subunits:
Gamma-secretase subunit APH-1B (APH1B, UniProt Q8WW43). Probable subunit of the gamma-secretase complex, an endoprotease complex that catalyzes the intramembrane cleavage of integral proteins such as Notch receptors and APP (beta-amyloid precursor protein). It probably represents a stabilizing cofactor for the presenilin homodimer that promotes the formation of a stable complex. Probably present in a minority of gamma-secretase complexes compared to APH1A.
Nicastrin (NCSTN, UniProt Q92542). Essential subunit of the gamma-secretase complex, an endoprotease complex that catalyzes the intramembrane cleavage of integral membrane proteins such as Notch receptors and APP (beta-amyloid precursor protein). It probably represents a stabilizing cofactor required for the assembly of the gamma-secretase complex.
Presenilin-1 (PSEN1, UniProt P49768), EC 3.4.23.-. Probable catalytic subunit of the gamma-secretase complex, an endoprotease complex that catalyzes the intramembrane cleavage of integral membrane proteins such as Notch receptors and APP (beta-amyloid precursor protein). Requires the other members of the gamma-secretase complex to have a protease activity. May play a role in intracellular signaling and gene expression or in linking chromatin to the nuclear membrane. Stimulates cell-cell adhesion though its association with the E-cadherin/catenin complex. Under conditions of apoptosis or calcium influx, cleaves E-cadherin promoting the disassembly of the E-cadherin/catenin complex and increasing the pool of cytoplasmic beta-catenin, thus negatively regulating Wnt signaling. May also play a role in hematopoiesis
Gamma-secretase subunit PEN-2 (PSENEN, UniProt Q9NZ42). Essential subunit of the gamma-secretase complex, an endoprotease complex that catalyzes the intramembrane cleavage of integral membrane proteins such as Notch receptors and APP (beta-amyloid precursor protein). Probably represents the last step of maturation of gamma-secretase, facilitating endoproteolysis of presenilin and conferring gamma-secretase activity.

Enzyme or complex: Gamma-secretase complex (APH1B, PSEN1, PSENEN, NCSTN)